Cyclin D1:Cdk4  (Cyclin D1:Cdk4 complex [cytosol])
Signalling relations curated in SPIKE. Organism: Homo sapiens.

- Complex with members: CCND1, CDK4
- Upstream: GSK3B activates (+) Cyclin D1:Cdk4  by phosphorylation, acting on CCND1. PMID: 12459251 PMID: 10385618 ref REACTOME) PMID: 16732330 Generated from Curie catalysis re186_c_s419 and reaction () [Benzeno 2006, PMID 16732330] [Diehl 1998, PMID 9832503] [Calzone 2008, PMID 18319725] [Coqueret 2002, PMID 12459251]